Candidate Homo sapiens genes, from OCR of the figure and alias matching: CGAS, C2, TAM, SYK, IRF3, TIRAP, MYD88, RAC1, CDC42, VCAM1, CCL2, CXCL1
Candidate Mus musculus genes, from OCR of the figure and alias matching: Cgas, C2, Syk, Irf3, Tirap, Myd88, Rac1, Cdc42, Ccl2, Cxcl1

Caption: DAMPs-mediated proinflammatory signal transduction. This schematic illustrates the activation mechanisms of three innate immune signaling pathways: a In the cGAS-STING pathway, cytosolic dsDNA activates cGAS to produce cGAMP, which induces STING translocation and subsequently activates the IRF3/NF-κB pathway via TBK1, leading to the production of pro-inflammatory cytokines; b In the DAMP-sensing pathway, activating receptors (e.g., Dectin-1) engage the SYK/CBM complex to trigger the TAK1-IKKs-NF-κB cascade, promoting pro-IL-1β transcription, while inhibitory receptors (e.g., DCIR) suppress SYK activity through SHP-1/2, and the NLRP3 inflammasome cleaves pro-IL-1β to generate mature IL-1β; c In the RAGE signaling pathway, ligand-bound RAGE activates NF-κB via PI3K-AKT-IKK or AP-1 via Rac1-MAP3K-JNK, thereby releasing cytokines/MMPs, while HMGB1-RAGE amplifies NF-κB/AP-1 signaling through the PLC-PKC axis, establishing a pro-inflammatory feedback loop
Paper: Damage-associated molecular patterns (DAMPs) in diseases: implications for therapy. Heya Lin, et al. Mol Biomed. 2025 Dec;6(NA). PMC12394712, F6
Pathway figure: DAMPs-mediated proinflammatory signal transduction
